Extended regulatory network to describe Nanog multistable dynamics in serum/LIF
Nanog Dynamics in Mouse Embryonic Stem Cells: Results from Systems Biology Approaches. Lucia Marucci. Stem Cells Int. 2017;2017:7160419. PMC5480057, F4

Extended regulatory network to describe Nanog multistable dynamics in serum/LIF []. Blue and black arrows indicate interactions of the core and extended network, respectively. The extended network interactions include additional pluripotency genes (Klf4, Esrrb), and differentiation signaling pathway (FGF and MAPK) genes.

Text mining of the figure suggests these Homo sapiens genes: SOX2, FGF5, NANOG, ESRRB, KLF4, FGF4
Text mining of the figure suggests these Mus musculus genes: Sox2, Fgf5, Nanog, Esrrb, Klf4, Kif4, Fgf4
